Reaction: eicosanoyl-CoA (MNXM1103962) + (R)-carnitine (MNXM1105737) = O-eicosanoyl-(R)-carnitine (MNXM1364041) + CoA (MNXM727276)
Mass and charge balanced.
Compounds:
- eicosanoyl-CoA (MNXM1103962; chebi:57380), C41H70N7O17P3S, charge -4, SMILES CCCCCCCCCCCCCCCCCCCC(=O)SCCNC(=O)CCNC(=O)[C@H](O)C(C)(C)COP(=O)([O-])OP(=O)([O-])OC[C@H]1O[C@@H](N2C=NC3=C2N=CN=C3N)[C@H](O)[C@@H]1OP(=O)([O-])[O-]
- (R)-carnitine (MNXM1105737; chebi:16347), C7H15NO3, charge 0, SMILES C[N+](C)(C)C[C@H](O)CC(=O)[O-]
- O-eicosanoyl-(R)-carnitine (MNXM1364041; chebi:84645), C27H53NO4, charge 0, SMILES CCCCCCCCCCCCCCCCCCCC(=O)O[C@H](CC(=O)[O-])C[N+](C)(C)C
- CoA (MNXM727276; chebi:57287), C21H32N7O16P3S, charge -4, SMILES CC(C)(COP(=O)([O-])OP(=O)([O-])OC[C@H]1O[C@@H](N2C=NC3=C2N=CN=C3N)[C@H](O)[C@@H]1OP(=O)([O-])[O-])[C@@H](O)C(=O)NCCC(=O)NCCS

The same reaction in each source database:
- BiGG: Coenzyme A + Arachidyl carnitine = L-Carnitine + Arachidyl coenzyme A
- BiGG: L-Carnitine + Arachidyl coenzyme A = Coenzyme A + Arachidyl carnitine
- Rhea: eicosanoyl-CoA + (R)-carnitine = O-eicosanoyl-(R)-carnitine + CoA

Names: Carnitine transferase

Source identifiers: BiGG ARACHCPT1, BiGG ARACHCPT2, Rhea 44844
MetaNetX MNXR190700
